A drug

[Efficacy]
  Diagnostic aid, Radioactive agent

The drug described above: Galactosyl human serum albumin diethylenetriamine pentaacetic acid technetium (99mTc)
KEGG drug D08759
Also called: Asialoscinti (TN)

[Classification]
  Anatomical Therapeutic Chemical (ATC) classification > V VARIOUS > V09 DIAGNOSTIC RADIOPHARMACEUTICALS > V09G CARDIOVASCULAR SYSTEM > V09GA Technetium (99mTc) compounds > V09GA04 Technetium (99mTc) human albumin
  Therapeutic category of drugs in Japan > 4  Agents affecting cellular function > 43  Radioactive drugs > 430  Radioactive drugs > 4300  Radioactive drugs

[Comment]
  Therapeutic category: 4300
  ATC code: V09GA04
  Chemical structure group: DG01192
  Product (DG01192): D08762<JP> D06042<JP/US> D08759<JP>

[Cross-references]
  PubChem: 96025442
